# oviduct-specific glycoprotein
KEGG ortholog K17526
Symbol: OVGP1

[Functional classification]
  KEGG Orthology (KO) > Brite Hierarchies > Protein families: signaling and cellular processes > Lectins
  Lectins > Chitinase-like lectins

[Genes in model organisms]
  Homo sapiens (human): OVGP1
  Mus musculus (house mouse): Ovgp1

[Cross-references]
  CAZy: GH18

[References]
  Lok IH et al. Variable expression of oviductin mRNA at different stages of human reproductive cycle. J Assist Reprod Genet 19:569-76 (2002) doi:10.1023/A:1021263132176
